Estradiol
Gobius niger, Comparative Toxicogenomics Database, MeSH D004958

Estradiol results in increased expression of mRNA:
- ESR1, HSP70 (PMID 19456386)

Estradiol results in decreased expression of mRNA:
- CYP1A1 (PMID 15597882)

Interactions in context:
- Tamoxifen inhibits the reaction [Estradiol results in increased expression of ESR1 mRNA] (PMID 19456386)
- [Estradiol co-treated with Tamoxifen] results in increased expression of HSP70 mRNA (PMID 19456386)
